Text mining of the figure suggests these Homo sapiens genes: KCNH6, ERG, C5

Caption: Description of the late sterol biosynthetic pathway in S. cerevisiae wild type (—), erg11 (---), and erg11 erg25 slu (------). Shadowed boxes represent the enzymatic steps involved in this investigation. C-4 demethylation depends upon enzymes encoded by ERG25 and as yet two unidentified additional genes.
Paper: A yeast sterol auxotroph (erg25) is rescued by addition of azole antifungals and reduced levels of heme. D. Gachotte, et al. Proc Natl Acad Sci U S A. 1997 Oct 14;94(21):11173-11178. PMC23406, F1
Pathway figure: Description of the late sterol biosynthetic pathway in S
